Listeria monocytogenes 10403S: enzymatic reactions outside pathways, EC 4.6

Source: 10403s_RastCyc

Reactions:
- an L-1-phosphatidyl-inositol <=> a 1,2-diacyl-sn-glycerol + D-myo-inositol 1,2-cyclic phosphate (EC 4.6.1.13; 3.1.4.10-RXN)
   enzyme: Phosphatidylinositol-specific phospholipase C, encoded by plcA (LMRG_02623); located in extracellular space
